INO80B (INO80 complex subunit B)
Signalling relations curated in SPIKE. Organism: Homo sapiens.

- Member of: INO80 (complex)
- Interacts with: RUVBL2 (Y2H) [PMID 17145710]; UIMC1 (Y2H) [PMID 16169070]; ACTL6A (Y2H) [PMID 17145710]; MCRS1 (Y2H) [PMID 17145710]; IGFBP2 [PMID 19095771]; INO80 (Y2H) [PMID 17145710]; ACTR8 (Y2H) [PMID 17145710]; CD81 (IP) [PMID 16169070]; RUVBL1 (Y2H) [PMID 17145710]; INO80E (Y2H) [PMID 17145710]